# positive phototaxis protein PixI
KEGG ortholog K11524
Symbol: pixI

Pathways:
  Two-component system (map02020)

Genes in model organisms:
  Synechocystis sp. PCC 6803: sll0040
